Organism: Thermus thermophilus (strain ATCC 27634 / DSM 579 / HB8)

Sub-pathway: L-threonine from L-aspartate
Step 4 of 5: Homoserine kinase, gene thrB (TTHA1394), UniProt Q5SIH5, EC 2.7.1.39
  L-homoserine + ATP = O-phospho-L-homoserine + ADP + H(+) [RHEA:13985]
  Location: Cytoplasm
  Evidence for the pathway: by sequence model

Pathway: L-threonine biosynthesis (amino-acid biosynthesis) in Thermus thermophilus (strain ATCC 27634 / DSM 579 / HB8).
